C1y-C5x:O2x+*-*+O5x:C1y+C8y-C1y+C8y; O2x-O1a:C1y-*:C8y-C8y
KEGG reaction class RC01853 (atom-type changes at the reaction centre, the different atoms and the matched atoms)

## Substrate-product pairs
* (-)-Vestitone / Medicarpin
* 2'-Hydroxydihydrodaidzein / 3,9-Dihydroxypterocarpan
* (-)-Maackiain / (-)-Sophorol
* (+)-Sophorol / (+)-Maackiain

## Reactions
* Medicarpin + NADP+ + H2O <=> (-)-Vestitone + NADPH + H+ (R02915)
* (-)-Vestitone <=> Medicarpin (R06565)
* 2'-Hydroxydihydrodaidzein + NADPH + H+ <=> 3,9-Dihydroxypterocarpan + NADP+ + H2O (R07728)
* (+)-Sophorol + NADPH + H+ <=> (+)-Maackiain + NADP+ + H2O (R07748)
* (-)-Sophorol + NADPH + H+ <=> (-)-Maackiain + NADP+ + H2O (R07752)

## Pathways
* Isoflavonoid biosynthesis (rn00943)
* Biosynthesis of secondary metabolites (rn01110)
